Relations of Homo sapiens RACGAP1P1 in Comparative Toxicogenomics Database, through Pathway Commons

RACGAP1P1 is affected by U0126 [PMID 17320366]; benzo[a]pyrene [PMID 27901495]; copper(II) sulfate [PMID 19549813]; folic acid [PMID 17320366]; paracetamol [PMID 22230336]; silicon dioxide [PMID 25895662].